Ubiquitin E3 ligase (Asb2, Tceb1, Tceb2, Cul5, Rbx1)
Rattus norvegicus, CORUM

Ubiquitin E3 ligases covalently attach ubiquitin to a lysine residue on a target protein. Polyubiquitination marks proteins for degradation by the proteasome.

Synonyms: Asb2-Elongin BC-Cul5-Rbx1 complex
Functions: protein ubiquitination; protein binding; ubiquitin-dependent protein catabolic process
Disease: Results suggest that Asb2 targets specific proteins to destruction by the proteasome in leukemia cells that have been induced to differentiate.
Purification: coimmunoprecipitation
Reference: PMID 15590664

Subunits (5):
- Asb2 (ankyrin repeat and SOCS box-containing 2): Ankyrin repeat and SOCS box protein 2
- Cul5 (cullin 5): Cullin-5
- Elob (elongin B): Transcription elongation factor B polypeptide 2
- Eloc (elongin C): Transcription elongation factor B polypeptide 1
- Rbx1 (ring-box 1): Protein Rbx1
